Left side:
- 5-[(4-hydroxyphenyl)methyl]-3-imino-4,4-dimethylpyrrolidin-2-one: CHEBI:150864; formula C13H16N2O2, charge 0; SMILES CC1(C)C(=N)C(=O)NC1Cc1ccc(O)cc1
- H2O [water]: CHEBI:15377; formula H2O, charge 0; SMILES O
- H(+) [hydron]: CHEBI:15378; formula H, charge 1; SMILES [H+]
Right side:
- pre-mycofactocin [premycofactocin]: CHEBI:150862; formula C13H15NO3, charge 0; SMILES CC1(C)C(=O)C(=O)NC1Cc1ccc(O)cc1
- NH4(+) [ammonium]: CHEBI:28938; formula H4N, charge 1; SMILES [NH4+]
Reaction SMILES (left to right): CC1(C)C(=N)C(=O)NC1CC1=CC=C(O)C=C1.[H]O[H].[H+]>>CC1(C)C(=O)C(=O)NC1CC1=CC=C(O)C=C1.[H][N+]([H])([H])[H]
Status: approved, chemically balanced.

Literature: PMID:31381312

These participants make up RHEA:65516: 5-[(4-hydroxyphenyl)methyl]-3-imino-4,4-dimethylpyrrolidin-2-one + H2O + H(+) = pre-mycofactocin + NH4(+)
Cross-references: MetaCyc RXN-21243; KEGG R12686
Comment: This reaction can occur spontaneously. RHEA:65516 part of RHEA:65508
